Organism: Oryza sativa

Steps in order:

Reaction 1: O2+L-aspartate->H2O2+iminoaspartate
L-aspartate is converted into iminoaspartate by enzymatic activity of L-aspartate oxidase.
Equation: L-Asp [cytosol] + O2 [cytosol] -> iminoaspartate [cytoplasm] + H2O2 [cytosol]
Catalyst: L-aspartate oxidase 1 (LOC_OS02G04170.1) (Os02g0134400) [cytosol], oxidoreductase activity, acting on the CH-NH2 group of donors, oxygen as acceptor (EC 1.4.3)
Where:
  L-Asp = L-aspartate(1-)
  iminoaspartate = iminoaspartic acid
Leads to: step 2

Reaction 2: iminoaspartate+dihydroxy-acetone-phosphate->quinolinate+H2O+phosphate
Iminoaspartate is converted into quinolinate by enzymatic activity of quinolinate synthatase A.
Equation: iminoaspartate [cytoplasm] + DHAP [cytosol] -> 2 H2O [cytosol] + Pi [cytosol] + QUIN [cytosol]
Catalyst: Fe-S metabolism associated domain containing protein (LOC_OS12G19304.1) (QS) [cytosol], quinolinate synthetase A activity
Where:
  DHAP = glycerone phosphate(2-)
  QUIN = quinolinate(2-)
Leads to: step 3

Reaction 3: Nicotinate-nucleotide pyrophosphorylase (carboxylating)
Quinolinate is converted into nicotinate nucleotide by enzymatic activity of Nicotinate-nucleotide diphosphorylase (carboxylating).
Equation: PRPP + QUIN -> CO2 + PPi + NAMN
Takes place in: cytosol
Catalyst: nicotinate-nucleotide pyrophosphorylase (LOC_OS09G38060.1) (Os09g0553600), nicotinate-nucleotide diphosphorylase (carboxylating) activity (EC 2.4.2.19)
Where:
  PRPP = 5-O-phosphonato-alpha-D-ribofuranosyl diphosphate(5-)
  NAMN = nicotinate D-ribonucleotide(2-)
Leads to: step 4

Reaction 4: Nicotinate-nucleotide adenylyltransferase
Nicotinate nucleotide is converted into deamido-NAD by enzymatic activity of an unknown gene product.
Equation: ATP + NAMN -> PPi + NAAD
Takes place in: cytosol
Where:
  NAAD = deamido-NAD(2-)
Leads to: step 5, step 6

Reaction 5: NAD(+) synthetase (glutamine-hydrolysing)
Deamido-NAD is converted into NAD+ by enzymatic activity of NAD(+) synthase (glutamine-hydrolyzing).
Equation: ATP + H2O + L-Gln + NAAD -> AMP + L-Glu + NAD+ + PPi
Takes place in: cytosol
Catalyst: glutamine-dependent NAD (LOC_OS07G07260.1), NAD+ synthase (glutamine-hydrolyzing) activity (EC 6.3.5.1)
Where:
  L-Gln = L-glutamine zwitterion
  L-Glu = L-glutamate(1-)

Reaction 6: NAD(+) synthetase
Deamido-NAD is converted into NAD+ by enzymatic activity of an uknown gene product.
Equation: ATP + NH3 + NAAD -> AMP + NAD+ + PPi
Takes place in: cytosol

Participating genes (4): LOC_OS07G07260, Os02g0134400, Os09g0553600, QS

Pathway: NAD biosynthesis I (from aspartate)
Plant Reactome R-OSA-1119384

Part of: Cofactor biosyntheses

NAD biosynthesis I (from aspartate)
Developed by Gramene.org